Scheme of the shikimate-phenylpropanoid-flavonoid-anthocyanidin-lignin pathway
Metabolic Interaction between Anthocyanin and Lignin Biosynthesis Is Associated with Peroxidase FaPRX27 in Strawberry Fruit. Ludwig Ring, et al. Plant Physiol. 2013 Sep;163(1):43-60. PMC3762661, Figure 1

Scheme of the shikimate-phenylpropanoid-flavonoid-anthocyanidin-lignin pathway. Names (in boldface) and structures of metabolites quantified by - analysis are shown.
